A model for RmInt1 mobility
The RmInt1 group II intron has two different retrohoming pathways for mobility using predominantly the nascent lagging strand at DNA replication forks for priming. Francisco Martínez-Abarca, et al. Nucleic Acids Res. 2004;32(9):2880-2888. PMC419616, F6

A model for RmInt1 mobility. The major mobility pathway (a, thick arrow) may be linked to DNA replication involving invasion of the DNA strand that serves as a template for lagging strand synthesis (black strand), which is then used to prime reverse transcription of the inserted intron RNA. This priming process could involve either the RNA primer synthesized by the primase or partial polymerization of the Okazaki fragment by DNA polymerase III. A second possible minor retrohoming pathway (b, thin arrows) may occur independently of the strand into which the target is inserted. Alternative mechanisms for priming may include random non-specific opposite strand nicks, a nascent leading strand () or de novo initiation priming ().
